# Ascorbyl palmitate (NF)
KEGG drug D02412

Properties
  Formula: C22H38O7
  Exact mass: 414.2618
  Mol weight: 414.53

Efficacy
  Pharmaceutic aid (antioxidant)

Cross-references
  CAS: 137-66-6
  PubChem: 7849470
  ChEBI: 140768
  LigandBox: D02412
  NIKKAJI: J5.632D
